Relations of Homo sapiens PYURF in Comparative Toxicogenomics Database, through Pathway Commons

PYURF is affected by aristolochic acid A [PMID 33212167]; cadmium atom [PMID 24284285]; doxorubicin [PMID 29803840]; paracetamol [PMID 25704631].